enterocin A biosynthetic gene cluster from Enterococcus faecium DO (MIBiG BGC0000618)

Organism: Enterococcus faecium DO (NCBI taxon 333849)
Biosynthetic class: ribosomal, RiPP
Locus: CP003583.1, positions 2312434-2313194
Annotation: completeness unknown, quality questionable.

Compounds
- enterocin A: C49H70N14O16, 1110.5094 Da; SMILES CC(O)C(N)C(=O)NC(C(C)O)C(=O)NC(CC1=CNC=N1)C(=O)NC(CO)C(=O)NCC(=O)NC(CCCCN)C(=O)NC(CC1=CC=C(O)C=C1)C(=O)NC(CC1=CC=C(O)C=C1)C(=O)NCC(=O)NC(CC(N)=O)C=O; database ids npatlas:NPA015771

Genes, in cluster order
- entF (HMPREF0351_12366, AFK59990.1): enterocin induction factor
- entI (HMPREF0351_12367, AFK59991.1): enterocin A immunity protein
- entA (HMPREF0351_12368, AFK59992.1): enterocin A. predicted role: biosynthetic; domains Bacteriocin_II

References: PMID 8633865